# 6-Hydroxymusizin carboxylate <=> 6-Hydroxymusizin + CO2
KEGG reaction R13623

Equation:
6-Hydroxymusizin carboxylate <=> 6-Hydroxymusizin + CO2

Enzymes:
- 6-hydroxymusizin-2-carbonyl-[acyl-carrier protein] thioesterase (EC 3.1.2.35)

Comment:
- spontaneous
- the second step of two-step reaction (see R13624, R13622+R13623)
